Activation of Sirt1 with SRT1720 can handle the high fructose diet-induced insulin resistance, oxidative stress, and mitochondrial dysfunction through Sirt1-PGC-1Alpha-NRF1- Sirt3-TFAM signaling pathway
Sirt1 and Sirt3 Activation Improved Cardiac Function of Diabetic Rats via Modulation of Mitochondrial Function. Bugga Paramesha, et al. Antioxidants (Basel). 2021 Mar;10(3):338. PMC7996143, F11

Activation of Sirt1 with SRT1720 can handle the high fructose diet-induced insulin resistance, oxidative stress, and mitochondrial dysfunction through Sirt1-PGC-1α-NRF1- Sirt3-TFAM signaling pathway.

Automatic matches of the figure's words to Homo sapiens gene names (unchecked): TFAM, SIRT3, NRF1
